Regulon: DasR regulon
Organism: Beutenbergia cavernae DSM 12333
Source: RegPrecise 3
Regulator type: Transcription factor
Regulation mode: repressor
Size: 6 genes in 2 operons
Method: comparative genomics reconstruction; positions are relative to the first gene's start codon
Biological process: N-acetylglucosamine utilization
Effector: Glucosamine-6-phosphate
Regulator family: GntR/Others
Regulator locus tag: Bcav_0433
Regulog: DasR - Micrococcineae

Regulated operons:
- namT-namU-namV-nanE-nanK. Sites: AGTGGTCTGGACCAGA at -232 (score 4.5); AGTGGACTAGACCTAT at -112 (score 4.8). Genes: namT (Bcav_0434): Predicted N-acetylmannosamine ABC transport system, sugar-binding protein; namU (Bcav_0435): Predicted N-acetylmannosamine ABC transport system, permease 1; namV (Bcav_0436): Predicted N-acetylmannosamine ABC transport system, permease 2; nanE (Bcav_0437): N-acetylmannosamine-6-phosphate 2-epimerase (EC 5.1.3.9); nanK (Bcav_0438): N-acetylmannosamine kinase (EC 2.7.1.60).
- dasR. Sites: ATAGGTCTAGTCCACT at -154 (score 4.8); TCTGGTCCAGACCACT at -34 (score 4.5). Genes: dasR (Bcav_0433): Transcriptional regulator of N-Acetylglucosamine utilization, GntR family.
